4-nitrophenol degradation I (MetaCyc pathway; reactions matched in BKMS-react)

1. NADPH + H+ + 2 quinone = NADP+ + 2 semiquinone
   enzyme: NADPH dehydrogenase (quinone) (EC 1.6.5.10) [Homo sapiens CBR3, CBR4; Mus musculus Cbr3, Cbr4; Escherichia coli K-12 mdaB, nfsA]; NAD(P)H dehydrogenase (quinone) (EC 1.6.5.2) [Homo sapiens NQO1; Mus musculus Nqo1; Escherichia coli K-12 chrR, kefF, kefG, nfsB, wrbA, qorB; Arabidopsis thaliana FQR1, At4g27270, At4g36750, At5g58800, NQR]; NADPH:quinone reductase (EC 1.6.5.5) [Homo sapiens TP53I3, CRYZ, VAT1L, VAT1; Mus musculus Cryz, Vat1l, Vat1; Saccharomyces cerevisiae S288C ZTA1; Escherichia coli K-12 qorA]; p-benzoquinone reductase (NADPH) (EC 1.6.5.6); azobenzene reductase (EC 1.7.1.6); thioredoxin-disulfide reductase (EC 1.8.1.9) [Homo sapiens SELENOT, TXNRD1, TXNRD2, TXNRD3; Mus musculus Selenot, Txnrd1, Txnrd2, Txnrd3; Saccharomyces cerevisiae S288C TRR1, TRR2; Escherichia coli K-12 trxB; Arabidopsis thaliana NTR1, NTR2, NTRC; Bacillus subtilis subsp. subtilis str. 168 trxB]; nicotine blue oxidoreductase (EC 1.1.1.328); 3alpha-hydroxysteroid 3-dehydrogenase (Si-specific) (EC 1.1.1.50)
   note: natural substrates
   ids: KEGG R02364,R05244,R07359; MetaCyc 1.6.5.6-RXN,QOR-RXN,RXN0-7385,RXN0-7386; SABIO-RK 4853; BRENDA BR1346,BR36985
2. 4-hydroxymuconic semialdehyde + NAD+ + H2O = maleylacetate + NADH + H+
   enzyme: 4-hydroxymuconic-semialdehyde dehydrogenase (EC 1.2.1.61)
   note: natural substrates
   ids: KEGG R05236; MetaCyc 1.2.1.61-RXN; BRENDA BR29417
3. 3-oxoadipate + NADP+ = 2-maleylacetate + NADPH + H+
   enzyme: maleylacetate reductase (EC 1.3.1.32)
   note: NAD+ (see R02988); natural substrates
   ids: KEGG R02989; MetaCyc MALEYLACETATE-REDUCTASE-RXN; BRENDA BR36814
4. 3-oxoadipate + NAD+ = 2-maleylacetate + NADH + H+
   enzyme: maleylacetate reductase (EC 1.3.1.32)
   note: NADP+ (see R02989); natural substrates
   ids: KEGG R02988; MetaCyc MALEYLACETATE-REDUCTASE-RXN_WOP; BRENDA BR36814_WOP
5. benzene-1,4-diol + O2 = (2Z,4E)-4-hydroxy-6-oxohexa-2,4-dienoate
   enzyme: hydroquinone 1,2-dioxygenase (EC 1.13.11.66)
   note: natural substrates
   ids: KEGG R05246; MetaCyc RXN-8740; BRENDA BR50250,BS420786
6. 4-nitrophenol + NADPH + H+ + O2 = 1,4-benzoquinone + nitrite + NADP+ + H2O
   enzyme: 4-nitrophenol 4-monooxygenase (EC 1.14.13.167); 4-methyl-5-nitrocatechol 5-monooxygenase (EC 1.14.13.210)
   note: natural substrates
   ids: KEGG R05258; MetaCyc RXN-8739; SABIO-RK 4867; BRENDA BR50262,BS462097
7. 4-nitrophenol + NADH + H+ + O2 = 1,4-benzoquinone + nitrite + NAD+ + H2O
   enzyme: 4-nitrophenol 4-monooxygenase (EC 1.14.13.167)
   note: natural substrates
   ids: MetaCyc RXN-8739_WOP; BRENDA BS420074
Gene names in square brackets are Swiss-Prot proteins with that EC number.